Relations of Homo sapiens Galactose in Comparative Toxicogenomics Database, through Pathway Commons

Galactose is used to produce galactose-1-phosphate.